Reaction: UDP (MNXM1102128) + 7-beta-OH-gliclazide-glucuronide (MNXM744474) = UDP-alpha-D-glucuronate (MNXM1104890) + N-((5-hydroxyhexahydrocyclopenta[c]pyrrol-2(1H)-yl)carbamoyl)-4-methylbenzenesulfonamide (MNXM118569)
Mass and charge balanced.
Compounds:
- UDP (MNXM1102128; chebi:58223), C9H11N2O12P2, charge -3, SMILES O=C1C=CN([C@@H]2O[C@H](COP(=O)([O-])OP(=O)([O-])[O-])[C@@H](O)[C@H]2O)C(=O)N1
- 7-beta-OH-gliclazide-glucuronide (MNXM744474; biggM:7bhglzglc), C21H29N3O10S, charge 0, SMILES CC1=CC=C(S(=O)(=O)NC(=O)NN2CC3CC(OC4OC(C(=O)O)C(O)C(O)C4O)CC3C2)C=C1
- UDP-alpha-D-glucuronate (MNXM1104890; chebi:58052), C15H19N2O18P2, charge -3, SMILES O=C1C=CN([C@@H]2O[C@H](COP(=O)([O-])OP(=O)([O-])O[C@H]3O[C@H](C(=O)[O-])[C@@H](O)[C@H](O)[C@H]3O)[C@@H](O)[C@H]2O)C(=O)N1
- N-((5-hydroxyhexahydrocyclopenta[c]pyrrol-2(1H)-yl)carbamoyl)-4-methylbenzenesulfonamide (MNXM118569; chebi:188264), C15H21N3O4S, charge 0, SMILES CC1=CC=C(S(=O)(=O)NC(=O)NN2CC3CC(O)CC3C2)C=C1

The same reaction in each source database:
- BiGG: H+ + UDP C9H11N2O12P2 + 7-beta-OH-gliclazide-glucuronide = UDP-D-glucuronate + 7-beta-OH-gliclazide

Names: Glucuronidation of 7-beta-OH-gliclazide-glucuronide in hepatocytes

Source identifiers: BiGG 7BHGLZGLChr
MetaNetX MNXR154121
